An enzyme

## Reaction
* S-adenosyl-L-methionine + uracil747 in 23S rRNA = S-adenosyl-L-homocysteine + 5-methyluracil747 in 23S rRNA

## Substrates
* S-adenosyl-L-methionine; uracil747 in 23S rRNA

## Products
* S-adenosyl-L-homocysteine; 5-methyluracil747 in 23S rRNA

The enzyme described above: 23S rRNA (uracil747-C5)-methyltransferase
EC 2.1.1.189
Class: Transferases > Transferring one-carbon groups > Methyltransferases
Systematic name: S-adenosyl-L-methionine:23S rRNA (uracil747-C5)-methyltransferase
Also called: YbjF; RumB; RNA uridine methyltransferase B

## Comment
* The enzyme specifically methylates uracil747 at C5 in 23S rRNA.

## Orthologs
* 23S rRNA (uracil747-C5)-methyltransferase (rumB, K03212): E. coli rlmC

## History
* EC 2.1.1.189 created 2010

## References
* Madsen CT et al. Identifying the methyltransferases for m(5)U747 and m(5)U1939 in 23S rRNA using MALDI mass spectrometry. Nucleic Acids Res 31:4738-46 (2003) PMID:12907714
